Top significantly related pathways of “herb-ingredient-target” networks in JZD against NAFLD: (a) nuclear receptor transcription pathway; (b) regulation of lipid metabolic process
Identify Molecular Mechanisms of Jiangzhi Decoction on Nonalcoholic Fatty Liver Disease by Network Pharmacology Analysis and Experimental Validation. Lei Wang, et al. Biomed Res Int. 2020;2020:8829346. PMC7753939, F5

The top significantly related pathways of “herb-ingredient-target” networks in JZD against NAFLD: (a) nuclear receptor transcription pathway; (b) regulation of lipid metabolic process. The red square represents herbs in JZD, green triangle represents ingredients of those herbs, and orange circle represents candidate targets of JZD against NAFLD.

Possible Homo sapiens genes, matched automatically to the figure's text: PPARD, PPARA, HNF4A, JAK2, F2, TLR4, IL3, PPARG, S100A13, TYMS, TNF, FGFR2
